5alpha-cholest-8-en-3beta-ol (Homo sapiens): relations recorded in PathBank
These relations were computed from reaction records, so a cited paper may support only one of the underlying steps.

5alpha-cholest-8-en-3beta-ol is used to produce 5alpha-cholest-7-en-3beta-ol [PMID 4475632, 5810070, 10391218, 10391219, 11111101, 12133002 and 2 more].